Organism: Homo sapiens
Source: CollecTRI
Content: signed transcription factor to target gene interactions collected from curated and text-mined resources

Activated targets (15):
- ALOX15 (arachidonate 15-lipoxygenase): SIGNOR, TRRUST; PMID 12517954
- CDKN1A (cyclin dependent kinase inhibitor 1A): TRRUST; PMID 15286705
- CREB1 (cAMP responsive element binding protein 1): TRRUST; PMID 19564345
- FDPS (farnesyl diphosphate synthase): TFactS; PMID 9651391
- HINFP (histone H4 transcription factor): TRRUST; PMID 17826007
- HMGCR (3-hydroxy-3-methylglutaryl-CoA reductase): TFactS; PMID 9651391
- HMGCS1 (3-hydroxy-3-methylglutaryl-CoA synthase 1): TFactS; PMID 9651391
- HOXA10 (homeobox A10): TRRUST; PMID 16849538
- HOXA9 (homeobox A9): TRRUST; PMID 16849538
- IL4 (interleukin 4): TRRUST; PMID 10946277
- INSM1 (INSM transcriptional repressor 1): SIGNOR, TRRUST; PMID 17300785
- IRF1 (interferon regulatory factor 1): TRRUST; PMID 18497060
- LDLR (low density lipoprotein receptor): TFactS; PMID 9651391
- MST1 (macrophage stimulating 1): NTNU curated; PMID 9886825
- PSMC5 (proteasome 26S subunit, ATPase 5): TRRUST; PMID 22771340

Repressed targets (1):
- SETDB1 (SET domain bifurcated histone lysine methyltransferase 1): NTNU curated; PMID 18319327

Targets with no sign in the literature, counted as activated by default (20):
- ERCC1 (ERCC excision repair 1, endonuclease non-catalytic subunit): IntAct; PMID 25314079
- CCK (cholecystokinin): TRRUST; PMID 15030385
- SLC1A2 (solute carrier family 1 member 2): NTNU curated; PMID 21852380
- IFNB1 (interferon beta 1): NTNU curated; PMID 16954376, 18225953
- BRCA1 (BRCA1 DNA repair associated): TRRUST; PMID 23285190
- TP53 (tumor protein p53): TRRUST; PMID 15154850
- PPARA (peroxisome proliferator activated receptor alpha): TRRUST; PMID 10542237
- EGFR (epidermal growth factor receptor): TRRUST; PMID 21464950
- LHB (luteinizing hormone subunit beta): Pavlidis2021; PMID 22508984
- TRIM22 (tripartite motif containing 22): TRRUST; PMID 23670564
- RS1 (retinoschisin 1): TRRUST; PMID 18927113
- EZH2 (enhancer of zeste 2 polycomb repressive complex 2 subunit): TRRUST; PMID 25088689
- RAD51 (RAD51 recombinase): TRRUST; PMID 23285190
- MYC (MYC proto-oncogene, bHLH transcription factor): NTNU curated; PMID 17287852
- PCK2 (phosphoenolpyruvate carboxykinase 2, mitochondrial): TRRUST; PMID 10085123, 11997389
- EP300 (EP300 lysine acetyltransferase): TRRUST; PMID 15154850
- RARA (retinoic acid receptor alpha): TRRUST; PMID 21110951
- S100A4 (S100 calcium binding protein A4): TRRUST; PMID 17143014
- CSF2 (colony stimulating factor 2): TRRUST; PMID 20439113
- PTGS2 (prostaglandin-endoperoxide synthase 2): TRRUST; PMID 11278336

Transcription factor: CREBBP (CREB binding lysine acetyltransferase)
